dpm2
Schizosaccharomyces pombe, Gene Ontology annotations (PomBase)

Regulator gene: SPBC21B10.11, dolichol-phosphate mannosyltransferase regulatory subunit Dpm2

Activated targets (1):
- dpm1 (SPAC31G5.16c), dolichyl-phosphate beta-D-mannosyltransferase catalytic subunit Dpm1: target of enzyme activator activity, orthology, during or as part of dolichol phosphate mannose biosynthetic process
